Reaction: diphosphate + (+)-aristolochene = (2E,6E)-farnesyl diphosphate
Mass and charge balanced.

The same reaction in each source database:
- KEGG: trans,trans-Farnesyl diphosphate <=> Aristolochene + Diphosphate
- Rhea: (2E,6E)-farnesyl diphosphate = (+)-aristolochene + diphosphate
- ModelSEED: Farnesyldiphosphate = PPi + H+ + Aristolochene

Names: trans,trans-farnesyl-diphosphate farnesyltransferase (bicyclizing); trans,trans-Farnesyl-diphosphate farnesyltransferase (bicyclizing); (2E,6E)-farnesyl diphosphate diphosphate-lyase (cyclizing, aristolochene-forming); R02307; aristolochene synthase; sesquiterpene cyclase; trans,trans-farnesyl diphosphate aristolochene-lyase; trans,trans-farnesyl-diphosphate diphosphate-lyase (cyclizing, aristolochene-forming)
EC numbers: 4.2.3.9 (aristolochene synthase)
Source identifiers: KEGG R02307, Rhea 19825, ModelSEED rxn01658
MetaNetX MNXR197840
